MNXR153804: 14-methyl-tridecanoyl-ACP malonyl-acyl-carrier-protein C-acyltransferase

Reaction: 14-methyl-pentadecanoyl-ACP + carboxyacetyl-[acyl-carrier protein] = 16-methyl-3-oxo-pentadecanoyl-ACP + CO2 + acyl carrier protein
Not balanced or not checked.
Compounds:
- 14-methyl-pentadecanoyl-ACP (MNXM1091621; biggM:14mpACP)
- carboxyacetyl-[acyl-carrier protein] (MNXM731937; chebi:17330), C3H3O3S*, charge 0, SMILES [*]SC(=O)CC(=O)O
- 16-methyl-3-oxo-pentadecanoyl-ACP (MNXM1091632; biggM:16m3opACP)
- CO2 (MNXM13; chebi:16526), CO2, charge 0, SMILES O=C=O
- acyl carrier protein (named as in the source reaction)

The same reaction in each source database:
- BiGG 14MTACPM (14-methyl-tridecanoyl-ACP malonyl-acyl-carrier-protein C-acyltransferase): Acyl carrier protein + CO2 CO2 + 16-methyl-3-oxo-pentadecanoyl-ACP = H+ + Malonyl-[acyl-carrier protein] + 14-methyl-pentadecanoyl-ACP
